EC 2.3.1.286: protein acetyllysine N-acetyltransferase (BRENDA) (part 1 of 3)
Synonyms: Af2Sir2, Clr3, CobB, HDAC, histone deacetylase, Hst1, HST2, Hst2p, KAT, More, NAD+-dependent protein deacetylase, NAD-dependent histone deacetylase, NAD-dependent protein deacetylase, nicotinamide adenine dinucleotide-dependent protein deacetylase, patZ, peptidyl-lysine N-acetyltransferase, phnO, protein lysine acetyltransferase, protein lysine deacetylase, Rv1151c, silent information regulator 2, Sir-2, Sir2, SIR2-Af1, Sir2-Af2, Sir2A, Sir2Af2, Sir2alpha, Sir2p, SIRT1, SIRT2, SIRT3, SIRT5, sirtuin, sirtuin 1, sirtuin 3, sirtuin-2 deacetylase, YfiQ, YiaC, YjaB
MetaCyc pathways: NAD salvage pathway V (PNC V cycle)

Holbourn, K.P.; Lloyd, M.D.; Thompson, A.S.; Threadgill, M.D.; Acharya, K.R. Cloning, purification, crystallization and preliminary crystallographic analysis of the human histone deacetylase sirtuin 1 (2011), Acta Crystallogr. Sect. F, 67, 461-463.
Organisms: Homo sapiens
Protein: SIRT1 (Q96EB6)
Crystal structure: recombinant sirtuin 1 comprising residues 140747 is crystallized using the hanging-drop vapour diffusion method. The crystal diffracted to 3.4 A resolution and belong to space group P622, with unit-cell parameters a = b = 203.1, c = 625.3 A , and is estimated to contain between six and 12 molecules per asymmetric unit
Cloning: expression in Escherichia coli
Names used: sirtuin 1

Maurer, B.; Rumpf, T.; Scharfe, M.; Stolfa, D.A.; Schmitt, M.L.; He, W.; Verdin, E.; Sippl, W.; Jung, M. Inhibitors of the NAD(+)-dependent protein desuccinylase and demalonylase Sirt5 (2012), ACS Med. Chem. Lett., 3, 1050-1053.
Organisms: Homo sapiens
Protein: SIRT2 (Q8IXJ6), SIRT1 (Q96EB6), SIRT3 (Q9NTG7)
Substrates and products: NAD+ + N2-benzyloxycarbonyl-N6-succinyl-L-lysine-7-amido-4-methylcoumarin -> nicotinamide + N2-benzyloxycarbonyl-L-lysine-7-amido-4-methylcoumarin + 2'-O-succinyl-ADP-ribose (i.e. 3-[(5-[[(benzyloxy)carbonyl]amino]-5-[(4-methyl-2-oxo-2H-chromen-7-yl)carbamoyl]pentyl)carbamoyl]-propanoic acid); NAD+ + N2-benzyloxycarbonyl-N6-succinyl-L-lysine-7-amido-4-methylcoumarin -> nicotinamide + N2-benzyloxycarbonyl-L-lysine-7-amido-4-methylcoumarin + 2'-O-succinyl-ADP ribose (i.e. 3-[(5-[[(benzyloxy)carbonyl]amino]-5-[(4-methyl-2-oxo-2H-chromen-7-yl)carbamoyl]pentyl)carbamoyl]-propanoic acid)
Inhibitors (-): (5E)-1-ethyl-5-(1H-indol-3-ylmethylidene)-2-thioxodihydropyrimidine-4,6(1H,5H)-dione (10% inhibition at 0.05 mM); (5E)-5-(1H-indol-3-ylmethylidene)-1-methyl-2-thioxodihydropyrimidine-4,6(1H,5H)-dione (17% inhibition at 0.05 mM; 20% inhibition at 0.05 mM); (5E)-5-[4-(benzyloxy)benzylidene]-1-(prop-2-en-1-yl)-2-thioxodihydropyrimidine-4,6(1H,5H)-dione (13% inhibition at 0.05 mM); (5E)-5-[4-(benzyloxy)benzylidene]-1-ethyl-2-thioxodihydropyrimidine-4,6(1H,5H)-dione (25% inhibition at 0.05 mM); (5E)-5-[4-(benzyloxy)benzylidene]-1-methyl-2-thioxodihydropyrimidine-4,6(1H,5H)-dione (22% inhibition at 0.05 mM); (5E)-5-[[5-(2,3-dichlorophenyl)furan-2-yl]methylidene]-1-(prop-2-en-1-yl)-2-thioxodihydropyrimidine-4,6(1H,5H)-dione (41% inhibition at 0.05 mM); 2-[1-[3-(amidinothio)propyl]-1H-indol-3-yl]-3-(1-methylindol-3-yl)maleimide methanesulfonate (i.e. Ro 31-8220; i.e. Ro 31-8220; i.e. Ro 31-8220); 5-(1H-indol-3-ylmethylidene)-2-thioxodihydropyrimidine-4,6(1H,5H)-dione (14% inhibition at 0.05 mM); 5-(biphenyl-4-ylmethylidene)-2-thioxodihydropyrimidine-4,6(1H,5H)-dione; 5-[(1-benzyl-1H-indol-3-yl)methylidene]-2-thioxodihydropyrimidine-4,6(1H,5H)-dione (20% inhibition at 0.05 mM); 5-[(6-methoxynaphthalen-1-yl)methylidene]-2-thioxodihydropyrimidine-4,6(1H,5H)-dione; 5-[4-(benzyloxy)benzylidene]-2-thioxodihydropyrimidine-4,6(1H,5H)-dione; 5-[4-(propan-2-yl)benzylidene]-2-thioxodihydropyrimidine-4,6(1H,5H)-dione (13% inhibition at 0.05 mM); 5-[4-[(2-chlorobenzyl)oxy]-3-methoxybenzylidene]-2-thioxodihydropyrimidine-4,6(1H,5H)-dione; 5-[4-[(4-bromobenzyl)oxy]benzylidene]-2-thioxodihydropyrimidine-4,6(1H,5H)-dione; 5-[[5-(2,3-dichlorophenyl)furan-2-yl]methylidene]-2-thioxodihydropyrimidine-4,6(1H,5H)-dione (30% inhibition at 0.05 mM); 6-chloro-2,3,4,9-tetrahydro-1H-carbazole-1-carboxamide (i.e. EX-527; i.e. EX-527; i.e. EX-527); cambinol; no inhibition at 0.05 mM: (5E)-1-ethyl-5-(1H-indol-3-ylmethylidene)-2-thioxodihydropyrimidine-4,6(1H,5H)-dione; no inhibition at 0.05 mM: (5E)-5-[4-(benzyloxy)benzylidene]-1-(prop-2-en-1-yl)-2-thioxodihydropyrimidine-4,6(1H,5H)-dione; no inhibition by EX-527, HR 103 or Ro 31-8220; no inhibition by EX-527, HR 103 or Ro 31-8220; no inhibition by EX-527, HR 103 or Ro 31-8220; nicotinamide; sirtinol (24% inhibition at 0.05 mM); suramin
IC50: 0.0001-0.001 mM for 6-chloro-2,3,4,9-tetrahydro-1H-carbazole-1-carboxamide (pH 8.0, 37°C); 0.0003-0.0026 mM for suramin (pH 8.0, 37°C); 0.0008 mM for 2-[1-[3-(amidinothio)propyl]-1H-indol-3-yl]-3-(1-methylindol-3-yl)maleimide methanesulfonate (pH 8.0, 37°C); 0.0011-0.02 mM for suramin (pH 8.0, 37°C); 0.0012-0.1 mM for nicotinamide (pH 8.0, 37°C); 0.0034 mM for 5-[4-[(4-bromobenzyl)oxy]benzylidene]-2-thioxodihydropyrimidine-4,6(1H,5H)-dione (pH 8.0, 37°C); 0.0035 mM for 2-[1-[3-(amidinothio)propyl]-1H-indol-3-yl]-3-(1-methylindol-3-yl)maleimide methanesulfonate (pH 8.0, 37°C); 0.0037 mM for 2-[1-[3-(amidinothio)propyl]-1H-indol-3-yl]-3-(1-methylindol-3-yl)maleimide methanesulfonate (pH 8.0, 37°C); 0.0075 mM for 5-[4-[(2-chlorobenzyl)oxy]-3-methoxybenzylidene]-2-thioxodihydropyrimidine-4,6(1H,5H)-dione (pH 8.0, 37°C); 0.0087 mM for 5-(biphenyl-4-ylmethylidene)-2-thioxodihydropyrimidine-4,6(1H,5H)-dione (pH 8.0, 37°C); 0.0097 mM for (5E)-5-[[5-(2,3-dichlorophenyl)furan-2-yl]methylidene]-1-(prop-2-en-1-yl)-2-thioxodihydropyrimidine-4,6(1H,5H)-dione (pH 8.0, 37°C); 0.0098 mM for 5-[4-(benzyloxy)benzylidene]-2-thioxodihydropyrimidine-4,6(1H,5H)-dione (pH 8.0, 37°C); 0.01 mM for (5E)-5-[4-(benzyloxy)benzylidene]-1-methyl-2-thioxodihydropyrimidine-4,6(1H,5H)-dione (pH 8.0, 37°C); 0.0104 mM for 5-[[5-(2,3-dichlorophenyl)furan-2-yl]methylidene]-2-thioxodihydropyrimidine-4,6(1H,5H)-dione (pH 8.0, 37°C); 0.0117 mM for 5-[(6-methoxynaphthalen-1-yl)methylidene]-2-thioxodihydropyrimidine-4,6(1H,5H)-dione (pH 8.0, 37°C); 0.0144 mM for (5E)-5-[4-(benzyloxy)benzylidene]-1-ethyl-2-thioxodihydropyrimidine-4,6(1H,5H)-dione (pH 8.0, 37°C); 0.0147 mM for 5-[4-(propan-2-yl)benzylidene]-2-thioxodihydropyrimidine-4,6(1H,5H)-dione (pH 8.0, 37°C); 0.02-0.033 mM for 6-chloro-2,3,4,9-tetrahydro-1H-carbazole-1-carboxamide (pH 8.0, 37°C); 0.0203 mM for 5-(1H-indol-3-ylmethylidene)-2-thioxodihydropyrimidine-4,6(1H,5H)-dione (pH 8.0, 37°C); 0.0293 mM for 5-[4-(benzyloxy)benzylidene]-2-thioxodihydropyrimidine-4,6(1H,5H)-dione (pH 8.0, 37°C); 0.03 mM for nicotinamide (pH 8.0, 37°C); 0.0303 mM for 5-[4-[(4-bromobenzyl)oxy]benzylidene]-2-thioxodihydropyrimidine-4,6(1H,5H)-dione (pH 8.0, 37°C); 0.037-0.131 mM for sirtinol (pH 8.0, 37°C); 0.038-0.058 mM for sirtinol (pH 8.0, 37°C); 0.0403 mM for 5-(biphenyl-4-ylmethylidene)-2-thioxodihydropyrimidine-4,6(1H,5H)-dione (pH 8.0, 37°C); 0.0433 mM for 5-[(6-methoxynaphthalen-1-yl)methylidene]-2-thioxodihydropyrimidine-4,6(1H,5H)-dione (pH 8.0, 37°C); 0.0464 mM for 5-[4-[(2-chlorobenzyl)oxy]-3-methoxybenzylidene]-2-thioxodihydropyrimidine-4,6(1H,5H)-dione (pH 8.0, 37°C); 0.049 mM for 6-chloro-2,3,4,9-tetrahydro-1H-carbazole-1-carboxamide (pH 8.0, 37°C); 0.05-0.1 mM for nicotinamide (pH 8.0, 37°C); 0.056 mM for cambinol (pH 8.0, 37°C); 0.059 mM for cambinol (pH 8.0, 37°C); 0.116 mM for 5-[(1-benzyl-1H-indol-3-yl)methylidene]-2-thioxodihydropyrimidine-4,6(1H,5H)-dione (pH 8.0, 37°C)
Names used: SIRT1; SIRT2; SIRT3

Madabushi, A.; Hwang, B.J.; Jin, J.; Lu, A.L. Histone deacetylase SIRT1 modulates and deacetylates DNA base excision repair enzyme thymine DNA glycosylase (2013), Biochem. J., 456, 89-98.
Organisms: Homo sapiens
Protein: SIRT1 (Q96EB6)
Natural substrates and products: NAD+ + [thymine DNA glycosylase]-N6-acetyl-L-lysine -> nicotinamide + [thymine DNA glycosylase]-L-lysine + 2'-O-acetyl-ADP-ribose (deacetylation and stimulation of the thymine DNA glycosylase activity by SIRT1 enhances DNA demethylation)
Substrates and products: NAD+ + [thymine DNA glycosylase]-N6-acetyl-L-lysine -> nicotinamide + [thymine DNA glycosylase]-L-lysine + 2'-O-acetyl-ADP-ribose
Cloning: SIRT1-FL (full-length human SIRT1) is cloned in the pECE vector (clone 1791) and N-terminally truncated SIRT1 (SIRT1-NT with residues 783 deleted) cloned in the pCDNA3.1 vector. To express the FLAGtagged hSIRT1 (human SIRT1) proteins, the hSIRT1 constructs are transfected into HEK (human embryonic kidney)-293T cells
Names used: SIRT1

Wang, J.X.; Yi, Y.; Li, Y.W.; Cai, X.Y.; He, H.W.; Ni, X.C.; Zhou, J.; Cheng, Y.F.; Jin, J.J.; Fan, J.; Qiu, S.J. Down-regulation of sirtuin 3 is associated with poor prognosis in hepatocellular carcinoma after resection (2014), BMC Cancer, 14, 297.
Organisms: Homo sapiens
Protein: SIRT3 (Q9NTG7)
Expression: down-regulated (down-regulation of intratumoral and peritumoral Sirt3 are both associated with poor outcome in hepatocellular carcinoma)
Application: medicine (down-regulation of intratumoral and peritumoral Sirt3 are both associated with poor outcome in hepatocellular carcinoma. Intratumoral Sirt3 is a favorable prognostic predictor in early stage patients)
Names used: SIRT3; sirtuin 3

Vaziri, H.; Dessain, S.K.; Ng Eaton, E.; Imai, S.I.; Frye, R.A.; Pandita, T.K.; Guarente, L.; Weinberg, R.A. hSIR2(SIRT1) functions as an NAD-dependent p53 deacetylase (2001), Cell, 107, 149-159.
Organisms: Homo sapiens
Protein: SIRT1 (Q96EB6)
Natural substrates and products: NAD+ + [p53 protein]-N6-acetyl-L-lysine382 -> nicotinamide + [p53 protein]-L-lysine382 + 2'-O-acetyl-ADP ribose (Sir2 is involved in the regulation of p53 function via deacetylation)
Substrates and products: NAD+ + [p53 protein]-N6-acetyl-L-lysine382 -> nicotinamide + [p53 protein]-L-lysine382 + 2'-O-acetyl-ADP ribose
Function: metabolism (Sir2 is involved in the regulation of p53 function via deacetylation)
Names used: SIRT1

Asher, G.; Gatfield, D.; Stratmann, M.; Reinke, H.; Dibner, C.; Kreppel, F.; Mostoslavsky, R.; Alt, F.W.; Schibler, U. SIRT1 regulates circadian clock gene expression through PER2 deacetylation (2008), Cell, 134, 317-328.
Organisms: Homo sapiens
Protein: SIRT1 (Q96EB6)
Natural substrates and products: NAD+ + [PER2 protein]-N6-acetyl-L-lysine -> nicotinamide + [PER2 protein]-L-lysine + 2'-O-acetyl-ADP-ribose (SIRT1 regulates circadian clock gene expression through PER2 deacetylation)
Substrates and products: NAD+ + [PER2 protein]-N6-acetyl-L-lysine -> nicotinamide + [PER2 protein]-L-lysine + 2'-O-acetyl-ADP-ribose
Names used: SIRT1

Di Fruscia, P.; Zacharioudakis, E.; Liu, C.; Moniot, S.; Laohasinnarong, S.; Khongkow, M.; Harrison, I.F.; Koltsida, K.; Reynolds, C.R.; Schmidtkunz, K.; Jung, M.; Chapman, K.L.; Steegborn, C.; Dexter, D.T.; Sternberg, M.J.; Lam, E.W.; Fuchter, M.J. The discovery of a highly selective 5,6,7,8-tetrahydrobenzo[4,5]thieno[2,3-d]pyrimidin-4(3H)-one SIRT2 inhibitor that is neuroprotective in an in vitro Parkinson's disease model (2015), ChemMedChem, 10, 69-82.
Organisms: Homo sapiens
Protein: SIRT2 (Q8IXJ6)
Substrates and products: NAD+ + [alpha-tubulin peptide]-N6-acetyl-L-lysine -> nicotinamide + [alpha-tubulin peptide]-L-lysine + 2'-O-acetyl-ADP-ribose
Inhibitors (-): 3-((2-methoxynaphthalen-1-yl)methyl)-7-((2-methylbenzyl)amino)-5,6,7,8-tetrahydrobenzo[4,5]thieno[2,3-d]pyrimidin-4(3H)-one; 3-((2-methoxynaphthalen-1-yl)methyl)-7-((pyridin-3-ylmethyl)amino)-5,6,7,8-tetrahydrobenzo[4,5]thieno[2,3-d]pyrimidin-4(3H)-one i.e. ICL-SIRT078, a substrate-competitive SIRT2 inhibitor with more than 50fold selectivity against SIRT1, 3 and 5. Treatment of MCF-7 breast cancer cells with ICL-SIRT078 results in hyperacetylation of alpha-tubulin, an established SIRT2 biomarker, at doses comparable with the biochemical IC50 data, while suppressing MCF-7 proliferation at higher concentrations; 3-((2-methoxynaphthalen-1-yl)methyl)-7-((thiophen-2-ylmethyl)-amino)-5,6,7,8-tetrahydrobenzo[4,5]thieno[2,3-d]pyrimidin-4(3H)-one; 3-((2-methoxynaphthalen-1-yl)methyl)-7-(neopentylamino)-5,6,7,8-tetrahydrobenzo[4,5]thieno[2,3-d]pyrimidin-4(3H)-one; 7-((3-fluorobenzyl)amino)-3-((2-methoxynaphthalen-1-yl)methyl)-5,6,7,8-tetrahydrobenzo[4,5]thieno[2,3-d]pyrimidin-4(3H)-one; 7-((3-methoxybenzyl)amino)-3-((2-methoxynaphthalen-1-yl)-methyl)-5,6,7,8-tetrahydrobenzo[4,5]thieno[2,3-d]pyrimidin-4(3H)-one; 7-(benzylamino)-3-((2-methoxynaphthalen-1-yl)methyl)-5,6,7,8-tetrahydrobenzo[4,5]thieno[2,3-d]pyrimidin-4(3H)-one
Cloning: recombinant human SIRT2 (43-356) is expressed as a His-Sumo fusion protein in Escherichia coli
Application: medicine 3-((2-methoxynaphthalen-1-yl)methyl)-7-((pyridin-3-ylmethyl)amino)-5,6,7,8-tetrahydrobenzo[4,5]thieno[2,3-d]pyrimidin-4(3H)-one (ICL-SIRT078) has a significant neuroprotective effect in a lactacystin-induced model of Parkinsonian neuronal cell death in the N27 cell line and an optimised derivative thereof, is a candidate neuroprotective agent in in vivo models of Parkinson's disease
Names used: SIRT2
pH Optimum: 7.5 assay at
Ki (mM): 0.00062 3-((2-methoxynaphthalen-1-yl)methyl)-7-((pyridin-3-ylmethyl)amino)-5,6,7,8-tetrahydrobenzo[4,5]thieno[2,3-d]pyrimidin-4(3H)-one pH 7.5, temperature not specified in the publication
IC50 (mM): 0.00145 pH 7.5, temperature not specified in the publication Homo sapiens 3-((2-methoxynaphthalen-1-yl)methyl)-7-((pyridin-3-ylmethyl)amino)-5,6,7,8-tetrahydrobenzo[4,5]thieno[2,3-d]pyrimidin-4(3H)-one 0.0019 pH 7.5, temperature not specified in the publication Homo sapiens 7-((3-methoxybenzyl)amino)-3-((2-methoxynaphthalen-1-yl)-methyl)-5,6,7,8-tetrahydrobenzo[4,5]thieno[2,3-d]pyrimidin-4(3H)-one 0.004 pH 7.5, temperature not specified in the publication Homo sapiens 7-((3-fluorobenzyl)amino)-3-((2-methoxynaphthalen-1-yl)methyl)-5,6,7,8-tetrahydrobenzo[4,5]thieno[2,3-d]pyrimidin-4(3H)-one 0.006 pH 7.5, temperature not specified in the publication Homo sapiens 3-((2-methoxynaphthalen-1-yl)methyl)-7-((thiophen-2-ylmethyl)-amino)-5,6,7,8-tetrahydrobenzo[4,5]thieno[2,3-d]pyrimidin-4(3H)-one 0.00652 pH 7.5, temperature not specified in the publication Homo sapiens 3-((2-methoxynaphthalen-1-yl)methyl)-7-(neopentylamino)-5,6,7,8-tetrahydrobenzo[4,5]thieno[2,3-d]pyrimidin-4(3H)-one 0.0172 pH 7.5, temperature not specified in the publication Homo sapiens 3-((2-methoxynaphthalen-1-yl)methyl)-7-((2-methylbenzyl)amino)-5,6,7,8-tetrahydrobenzo[4,5]thieno[2,3-d]pyrimidin-4(3H)-one 0.0211 pH 7.5, temperature not specified in the publication Homo sapiens 7-(benzylamino)-3-((2-methoxynaphthalen-1-yl)methyl)-5,6,7,8-tetrahydrobenzo[4,5]thieno[2,3-d]pyrimidin-4(3H)-one

Langley, E.; Pearson, M.; Faretta, M.; Bauer, U.M.; Frye, R.A.; Minucci, S.; Pelicci, P.G.; Kouzarides, T. Human SIR2 deacetylates p53 and antagonizes PML/p53-induced cellular senescence (2002), EMBO J., 21, 2383-2396.
Organisms: Homo sapiens
Protein: SIRT1 (Q96EB6)
Natural substrates and products: NAD+ + [p53 protein]-N6-acetyl-L-lysine -> nicotinamide + [p53 protein]-L-lysine + 2'-O-acetyl-ADP-ribose (SIRT1 deacetylase is a negative regulator of p53 function capable of modulating cellular senescence)
Substrates and products: NAD+ + [p53 protein]-N6-acetyl-L-lysine -> nicotinamide + [p53 protein]-L-lysine + 2'-O-acetyl-ADP-ribose
Localisation: nuclear body (SIRT1 and p53 colocalize in nuclear bodies (punctate structures found in the nuclei of certain cells) upon upregulation of the promyelocytic leukemia protein)
Names used: SIRT1

Khanfar, M.A.; Quinti, L.; Wang, H.; Choi, S.H.; Kazantsev, A.G.; Silverman, R.B. Development and characterization of 3-(benzylsulfonamido)benzamides as potent and selective SIRT2 inhibitors (2014), Eur. J. Med. Chem., 76, 414-426.
Organisms: Homo sapiens
Protein: SIRT2 (Q8IXJ6)
Substrates and products: NAD+ + [alpha-tubulin]-N6-acetyl-L-lysine40 -> nicotinamide + [alpha-tubulin]-L-lysine40 + 2'-O-acetyl-ADP ribose
Inhibitors (-): 2-(N-(4-chlorophenyl)-N-methylsulfamoyl)-N-(4-cyano-2-fluorophenyl)isonicotinamide (highly selective inhibitor for SIRT2, low inhibition of SIRT1 and SIRT3); 2-(N-(4-chlorophenyl)-N-methylsulfamoyl)-N-(4-cyanophenyl)isonicotinamide (selective inhibitor for SIRT2, low inhibition of SIRT1 and SIRT3); 3-(azepan-1-ylsulfonyl)-N-(3-nitrophenyl)benzamide (highly selective inhibitor for SIRT2, low inhibition of SIRT1 and SIRT3); 3-(N-(4-acetylphenyl)-N-methylsulfamoyl)-N-(4-chlorophenyl)benzamide (highly selective inhibitor for SIRT2, no inhibition of SIRT1, low inhibition of and SIRT3); 3-(N-(4-acetylphenyl)-N-methylsulfamoyl)-N-(4-cyanophenyl)benzamide (highly selective inhibitor for SIRT2, low inhibition of SIRT1 and SIRT3); 3-(N-(4-acetylphenyl)-N-methylsulfamoyl)-N-(5-chloropyridin-2-yl)benzamide (highly selective inhibitor for SIRT2, low inhibition of SIRT1, no inhibition of and SIRT3); 3-(N-(4-bromophenyl)-N-methylsulfamoyl)-N-(4-chloro-2-fluorophenyl)-N-methylbenzamide (highly selective inhibitor for SIRT2, low inhibition of SIRT1 and SIRT3); 3-(N-(4-chlorophenyl)-N-methylsulfamoyl)-N-(4-(methylsulfinyl)phenyl)benzamide (highly selective inhibitor for SIRT2, no inhibition of SIRT1, low inhibition of and SIRT3); 3-(N-(4-chlorophenyl)-N-methylsulfamoyl)-N-(4-(methylsulfonyl)phenyl)benzamide (highly selective inhibitor for SIRT2, low inhibition of SIRT1 and SIRT3); 3-(N-(4-chlorophenyl)-N-methylsulfamoyl)-N-(4-cyano-2-fluorophenyl)benzamide (highly selective inhibitor for SIRT2, low inhibition of SIRT1 and SIRT3); 3-(N-(4-chlorophenyl)-N-methylsulfamoyl)-N-(4-cyanophenyl)benzamide (highly selective inhibitor for SIRT2, low inhibition of SIRT1, no inhibition of and SIRT3); 3-(N-(4-chlorophenyl)-N-methylsulfamoyl)-N-(5-cyanopyridin-2-yl)benzamide (highly selective inhibitor for SIRT2, low inhibition of SIRT1, no inhibition of and SIRT3); 3-(N-(4-chlorophenyl)-N-methylsulfamoyl)-N-(5-fluoropyridin-2-yl)benzamide (highly selective inhibitor for SIRT2, no inhibition of SIRT1 and SIRT3); 3-(N-(4-chlorophenyl)-N-methylsulfamoyl)-N-(6-chloropyridazin-3-yl)benzamide (highly selective inhibitor for SIRT2, low inhibition of SIRT1); 3-(N-(5-chloropyridin-2-yl)-N-methylsulfamoyl)-N-(4-cyanophenyl)benzamide (highly selective inhibitor for SIRT2, low inhibition of SIRT1 and SIRT3); 4-bromo-N-(3-(N-methyl-N-(4-(methylsulfonyl)phenyl)sulfamoyl)phenyl)benzamide (selective inhibitor for SIRT2, low inhibition of SIRT1 and SIRT3); N-(3-(N-(4-chlorophenyl)-N-methylsulfamoyl)phenyl)-4-cyanobenzamide (highly selective inhibitor for SIRT2, low inhibition of SIRT1, no inhibition of and SIRT3); N-(4-acetylphenyl)-3-(N-(4-acetylphenyl)-N-methylsulfamoyl)benzamide (highly selective inhibitor for SIRT2, no inhibition of SIRT1 and SIRT3); N-(4-bromo-2-fluorophenyl)-3-(N-(4-bromophenyl)-N-methylsulfamoyl)-N-methylbenzamide (highly selective inhibitor for SIRT2, no inhibition of SIRT1 and SIRT3); N-(4-chlorophenyl)-3-(N-methyl-N-(4-(methylsulfonyl)phenyl)sulfamoyl)benzamide (highly selective inhibitor for SIRT2, no inhibition of SIRT1 and SIRT3); N-(4-cyanophenyl)-3-(N-(4-(1-hydroxyethyl)phenyl)-N-methylsulfamoyl)benzamide; N-(4-cyanophenyl)-3-(N-(4-fluorophenyl)-N-methylsulfamoyl)benzamide (highly selective inhibitor for SIRT2, low inhibition of SIRT1 and SIRT3); N-(4-cyanophenyl)-3-(N-(4-methoxyphenyl)-N-methylsulfamoyl)benzamide (highly selective inhibitor for SIRT2, low inhibition of SIRT1 and SIRT3); N-(4-cyanophenyl)-3-(N-methyl-N-(4-(methylsulfonyl)phenyl)sulfamoyl)benzamide (highly selective inhibitor for SIRT2, low inhibition of SIRT1, no inhibition of and SIRT3)
IC50: 0.0038 mM for N-(3-(N-(4-chlorophenyl)-N-methylsulfamoyl)phenyl)-4-cyanobenzamide (pH and temperature not specified in the publication); 0.0049 mM for 2-(N-(4-chlorophenyl)-N-methylsulfamoyl)-N-(4-cyanophenyl)isonicotinamide (pH and temperature not specified in the publication); 0.0061 mM for 3-(N-(4-chlorophenyl)-N-methylsulfamoyl)-N-(4-cyanophenyl)benzamide (pH and temperature not specified in the publication); 0.0061 mM for 3-(N-(5-chloropyridin-2-yl)-N-methylsulfamoyl)-N-(4-cyanophenyl)benzamide (pH and temperature not specified in the publication); 0.0063 mM for 4-bromo-N-(3-(N-methyl-N-(4-(methylsulfonyl)phenyl)sulfamoyl)phenyl)benzamide (pH and temperature not specified in the publication); 0.0066 mM for 3-(N-(4-chlorophenyl)-N-methylsulfamoyl)-N-(4-cyano-2-fluorophenyl)benzamide (pH and temperature not specified in the publication); 0.0068 mM for 3-(N-(4-acetylphenyl)-N-methylsulfamoyl)-N-(4-chlorophenyl)benzamide (pH and temperature not specified in the publication); 0.0069 mM for N-(4-bromo-2-fluorophenyl)-3-(N-(4-bromophenyl)-N-methylsulfamoyl)-N-methylbenzamide (pH and temperature not specified in the publication); 0.0073 mM for 3-(N-(4-acetylphenyl)-N-methylsulfamoyl)-N-(4-cyanophenyl)benzamide (pH and temperature not specified in the publication); 0.0075 mM for 3-(N-(4-bromophenyl)-N-methylsulfamoyl)-N-(4-chloro-2-fluorophenyl)-N-methylbenzamide (pH and temperature not specified in the publication); 0.0091 mM for 3-(N-(4-chlorophenyl)-N-methylsulfamoyl)-N-(5-fluoropyridin-2-yl)benzamide (pH and temperature not specified in the publication); 0.0094 mM for N-(4-cyanophenyl)-3-(N-(4-fluorophenyl)-N-methylsulfamoyl)benzamide (pH and temperature not specified in the publication); 0.0095 mM for 3-(N-(4-chlorophenyl)-N-methylsulfamoyl)-N-(4-(methylsulfinyl)phenyl)benzamide (pH and temperature not specified in the publication); 0.0095 mM for N-(4-cyanophenyl)-3-(N-methyl-N-(4-(methylsulfonyl)phenyl)sulfamoyl)benzamide (pH and temperature not specified in the publication); 0.0096 mM for N-(4-cyanophenyl)-3-(N-(4-methoxyphenyl)-N-methylsulfamoyl)benzamide (pH and temperature not specified in the publication); 0.0098 mM for 3-(N-(4-chlorophenyl)-N-methylsulfamoyl)-N-(4-(methylsulfonyl)phenyl)benzamide (pH and temperature not specified in the publication); 0.0102 mM for 2-(N-(4-chlorophenyl)-N-methylsulfamoyl)-N-(4-cyano-2-fluorophenyl)isonicotinamide (pH and temperature not specified in the publication); 0.0108 mM for 3-(azepan-1-ylsulfonyl)-N-(3-nitrophenyl)benzamide (pH and temperature not specified in the publication); 0.0115 mM for N-(4-cyanophenyl)-3-(N-(4-(1-hydroxyethyl)phenyl)-N-methylsulfamoyl)benzamide (pH and temperature not specified in the publication); 0.0132 mM for 3-(N-(4-acetylphenyl)-N-methylsulfamoyl)-N-(5-chloropyridin-2-yl)benzamide (pH and temperature not specified in the publication); 0.0156 mM for 3-(N-(4-chlorophenyl)-N-methylsulfamoyl)-N-(6-chloropyridazin-3-yl)benzamide (pH and temperature not specified in the publication); 0.0159 mM for N-(4-chlorophenyl)-3-(N-methyl-N-(4-(methylsulfonyl)phenyl)sulfamoyl)benzamide (pH and temperature not specified in the publication); 0.0189 mM for N-(4-acetylphenyl)-3-(N-(4-acetylphenyl)-N-methylsulfamoyl)benzamide (pH and temperature not specified in the publication); 0.0199 mM for 3-(N-(4-chlorophenyl)-N-methylsulfamoyl)-N-(5-cyanopyridin-2-yl)benzamide (pH and temperature not specified in the publication)
Application: medicine (inhibitors of sirtuin-2 deacetylase are protective in various models of Huntingtons disease by decreasing polyglutamine aggregation, a hallmark of pathology of Huntingtons disease)
Names used: SIRT2; sirtuin-2 deacetylase

Kokkonen, P.; Mellini, P.; Nyrhilä, O.; Rahnasto-Rilla, M.; Suuronen, T.; Kiviranta P.; Huhtiniemi, T.; Poso, A.; Jarho, E.; Lahtela-Kakkonen, M. Quantitative insights for the design of substrate-based SIRT1 inhibitors (2014), Eur. J. Pharm. Sci., 59, 12-19.
Organisms: Homo sapiens
Protein: SIRT1 (Q96EB6)
Substrates and products: NAD+ + [Fluor de Lys]-N6-acetyl-L-lysine Fluor de Lys is a fluorogenic, acetylated peptide substrate for human sirtuin 1, based on residues 379-382 of p53 (Arg-His-Lys-Lys(Ac)), a site of regulatory acetylation by the p300 and CBP acetyltransferases; products: nicotinamide + [Fluor de Lys]-L-lysine + 2'-O-acetyl-ADP-ribose
Inhibitors (-): (4R)-1-(tert-butoxycarbonyl)-4-hydroxyprolyl-N-benzyl-N6-ethanethioyl-L-lysinamide 0.05 mM, 83.4% inhibition; (4R)-1-(tert-butoxycarbonyl)-N-[(2S)-6-(ethanethioylamino)-1-oxo-1-[(2-oxo-2-phenylethyl)amino]hexan-2-yl]-4-hydroxyprolinamide 0.05 mM, 97.1% inhibition; (4R)-4-hydroxyprolyl-N-benzyl-N6-ethanethioyl-L-lysinamide 0.05 mM, 89.3% inhibition; (4R)-N-[(2S)-6-(ethanethioylamino)-1-oxo-1-[(2-oxo-2-phenylethyl)amino]hexan-2-yl]-4-hydroxyprolinamide 0.05 mM, 96.8% inhibition; 1-(tert-butoxycarbonyl)prolyl-N-benzyl-N6-ethanethioyl-L-lysinamide 0.05 mM, 93.7% inhibition; methyl N2-(tert-butoxycarbonyl)-N6-ethanethioyl-L-lysyl-D-alaninate 0.05 mM, 81.3% inhibition; N-[(2S)-6-(ethanethioylamino)-1-oxo-1-[(2-oxo-2-phenylethyl)amino]hexan-2-yl]-5-oxoprolinamide 0.05 mM, 98.2% inhibition; N-[(2S)-6-(ethanethioylamino)-1-[[2-(morpholin-4-yl)ethyl]amino]-1-oxohexan-2-yl]-6-oxoheptanamide 0.05 mM, 61.1% inhibition; N2-(tert-butoxycarbonyl)-N6-ethanethioyl-N-[2-(4-methoxyphenyl)-2-oxoethyl]-L-lysinamide 0.05 mM, 95.6% inhibition; N2-(tert-butoxycarbonyl)-N6-ethanethioyl-N-[2-(morpholin-4-yl)ethyl]-L-lysinamide 0.05 mM, 37.5% inhibition; N2-[(benzyloxy)carbonyl]-N6-ethanethioyl-N-[2-(morpholin-4-yl)ethyl]-L-lysinamide 0.05 mM, 54.9% inhibition; N6-ethanethioyl-N2-(6-oxoheptanoyl)-N-(2-oxo-2-phenylethyl)-L-lysinamide 0.05 mM, 97.7% inhibition; prolyl-N-benzyl-N6-ethanethioyl-L-lysinamide 0.05 mM, 94.8% inhibition
Application: medicine the enzyme is a promising drug target in the treatment of age-related diseases, such as neurodegenerative diseases and cancer
Names used: SIRT1; sirtuin 1

Jeong, J.; Juhn, K.; Lee, H.; Kim, S.H.; Min, B.H.; Lee, K.M.; Cho, M.H.; Park, G.H.; Lee, K.H. SIRT1 promotes DNA repair activity and deacetylation of Ku70 (2007), Exp. Mol. Med., 39, 8-13.
Organisms: Homo sapiens
Protein: SIRT1 (Q96EB6)
Natural substrates and products: NAD+ + [DNA repair factor Ku70]-N6-acetyl-L-lysine382 -> nicotinamide + [DNA repair factor Ku70]-L-lysine382 + 2'-O-acetyl-ADP-ribose (SIRT1 modulates DNA repair activity, which can be regulated by the acetylation status of repair protein Ku70 following DNA damage)
Substrates and products: NAD+ + [DNA repair factor Ku70]-N6-acetyl-L-lysine382 -> nicotinamide + [DNA repair factor Ku70]-L-lysine382 + 2'-O-acetyl-ADP-ribose
Function: metabolism (SIRT1 modulates DNA repair activity, which can be regulated by the acetylation status of repair protein Ku70 following DNA damage)
Names used: SIRT1

Vaquero, A.; Scher, M.B.; Lee, D.H.; Sutton, A.; Cheng, H.L.; Alt, F.W.; Serrano, L.; Sternglanz, R.; Reinberg, D. SirT2 is a histone deacetylase with preference for histone H4 Lys 16 during mitosis (2006), Genes Dev., 20, 1256-1261.
Organisms: Homo sapiens
Protein: SIRT2 (Q8IXJ6)
Natural substrates and products: NAD+ + [histone H4]-N6-acetyl-L-lysine16 -> nicotinamide + [histone H4]-L-lysine16 + 2'-O-acetyl-ADP-ribose (the deacetylation of [histone H4]-N6-acetyl-L-lysine16 may be pivotal to the formation of condensed chromatin)
Substrates and products: NAD+ + [histone H3]-N6-acetyl-L-lysine9 -> nicotinamide + [histone H3]-L-lysine9 + 2'-O-acetyl-ADP-ribose (deacetylated at high concentrations of enzyme); NAD+ + [histone H4]-N6-acetyl-L-lysine16 -> nicotinamide + [histone H4]-L-lysine16 + 2'-O-acetyl-ADP-ribose (strong preference for histone H4K16Ac in their deacetylation activity in vitro and in vivo); NAD+ + [histone H4]-N6-acetyl-L-lysine8 -> nicotinamide + [histone H4]-L-lysine8 + 2'-O-acetyl-ADP-ribose (deacetylated at high concentrations of enzyme)
Function: metabolism (the deacetylation of [histone H4]-N6-acetyl-L-lysine16 by Sirt2 may be pivotal to the formation of condensed chromatin)
Localisation: cytoplasm (the enzyme is cytoplasmic during most of the cell cycle except in the G2/M transition and in mitosis); nucleus (in the G2/M transition and in mitosis the enzyme is localized in association with chromatin)
Names used: SIRT2

Ponugoti, B.; Kim, D.H.; Xiao, Z.; Smith, Z.; Miao, J.; Zang, M.; Wu, S.Y.; Chiang, C.M.; Veenstra, T.D.; Kemper, J.K. SIRT1 deacetylates and inhibits SREBP-1C activity in regulation of hepatic lipid metabolism (2010), J. Biol. Chem., 285, 33959-33970.
Organisms: Mus musculus
Protein: Sirt1 (Q923E4)
Natural substrates and products: NAD+ + [SREBP-1c]-N6-acetyl-L-lysine -> nicotinamide + [SREBP-1c]-L-lysine + 2'-O-acetyl-ADP ribose (SREBP-1c is a key lipogenic activator. Deacetylation of SREBP-1c by SIRT1 inhibits SREBP-1c activity by decreasing its stability and its association with its lipogenic target gene promoters)
Substrates and products: NAD+ + [SREBP-1c]-N6-acetyl-L-lysine -> nicotinamide + [SREBP-1c]-L-lysine + 2'-O-acetyl-ADP ribose (SREBP-1c is a key lipogenic activator)
Names used: SIRT1

Yu, W.; Dittenhafer-Reed, K.E.; Denu, J.M. SIRT3 protein deacetylates isocitrate dehydrogenase 2 (IDH2) and regulates mitochondrial redox status (2012), J. Biol. Chem., 287, 14078-14086.
Organisms: Mus musculus
Protein: Sirt3 (Q8R104)
Natural substrates and products: NAD+ + [isocitrate dehydrogenase 2]-N6-acetyl-L-lysine413 -> nicotinamide + [isocitrate dehydrogenase 2]-L-lysine413 + 2'-O-acetyl-ADP-ribose (acetylation of Lys413 decreases catalysis and SIRT3 reactivates isocitrate dehydrogenase 2 upon deacetylation)
Substrates and products: NAD+ + [isocitrate dehydrogenase 2]-N6-acetyl-L-lysine413 -> nicotinamide + [isocitrate dehydrogenase 2]-L-lysine413 + 2'-O-acetyl-ADP-ribose
Function: metabolism (acetylation of Lys413 decreases catalysis and SIRT3 reactivates isocitrate dehydrogenase 2 upon deacetylation. SIRT3-dependent deacetylation of isocitrate dehydrogenase 2 suppresses cellular stress by reactive oxygen species (ROS). Acetylation of Lys413 is regulated by SIRT3 in response to calorie and glucose restriction)
Names used: SIRT3

Feldman, J.L.; Baeza, J.; Denu, J.M. Activation of the protein deacetylase SIRT6 by long-chain fatty acids and widespread deacylation by mammalian sirtuins (2013), J. Biol. Chem., 288, 31350-31356.
Organisms: Homo sapiens
Protein: SIRT2 (Q8IXJ6), SIRT1 (Q96EB6), SIRT3 (Q9NTG7)
Reaction and mechanism: [protein]-N6-acetyl-L-lysine + NAD+ + H2O = [protein]-L-lysine + 2''-O-acetyl-ADP-D-ribose + nicotinamide (broad specificity with respect to chain length of the acyl chain)
Natural substrates and products: NAD+ + [protein]-N6-succinyl-L-lysine -> nicotinamide + [protein]-L-lysine + 2'-O-succinyl-ADP-ribose
Substrates and products: no activity with the crotonylated histone H3 peptide QTAR(N6-crotonyl)KSTGG; no activity with the succinylated histone H3 peptide QTAR(N6-succinyl)KSTGG; NAD+ + QTAR(N6-acetyl)KSTGG -> nicotinamide + QTARKSTGG + 2'-O-acetyl-ADP-ribose (acetylated histone H3 peptide); NAD+ + QTAR(N6-butyryl)KSTGG -> nicotinamide + QTARKSTGG + 2'-O-butyryl-ADP-ribose (butyrylated histone H3 peptide); NAD+ + QTAR(N6-butyryl)KSTGG -> nicotinamide + QTARKSTGG + 2'-O-butyryl-ADP-ribose (butyrylated histone H3 peptide, about 20% compared to the activity with the acetylated peptide); NAD+ + QTAR(N6-butyryl)KSTGG -> nicotinamide + QTARKSTGG + 2'-O-butyryl-ADP-ribose (butyrylated histone H3 peptide, about 5% compared to the activity with the acetylated peptide); NAD+ + QTAR(N6-crotonyl)KSTGG -> nicotinamide + QTARKSTGG + 2'-O-crotonyl-ADP-ribose (crotonylated histone H3 peptide, about 20% compared to the activity with the acetylated peptide); NAD+ + QTAR(N6-crotonyl)KSTGG -> nicotinamide + QTARKSTGG + 2'-O-crotonyl-ADP-ribose (crotonylated histone H3 peptide, about 30% compared to the activity with the acetylated or hexanoylated peptide); NAD+ + QTAR(N6-decanoyl)KSTGG -> nicotinamide + QTARKSTGG + 2'-O-decanoyl-ADP-ribose (decanoylated histone H3 peptide, about 50% compared to the activity with the acetylated peptide); NAD+ + QTAR(N6-decanoyl)KSTGG -> nicotinamide + QTARKSTGG + 2'-O-decanoyl-ADP-ribose (decanoylated histone H3 peptide, about 65% compared to the activity with the acetylated peptide); NAD+ + QTAR(N6-decanoyl)KSTGG -> nicotinamide + QTARKSTGG + 2'-O-decanoyl-ADP-ribose (decanoylated histone H3 peptide, about 80% compared to the activity with the acetylated or hexanoylated peptide); NAD+ + QTAR(N6-decanoyl)KSTGG -> nicotinamide + QTARKSTGG + 2'-O-decanoyl-ADP-ribose (myristoylated histone H3 peptide, about 50% compared to the activity with the acetylated or hexanoylated peptide); NAD+ + QTAR(N6-decanoyl)KSTGG -> nicotinamide + QTARKSTGG + 2'-O-decanoyl-ADP-ribose (myristoylated histone H3 peptide, about 65% compared to the activity with the acetylated or hexanoylated peptide); NAD+ + QTAR(N6-dodecanoyl)KSTGG -> nicotinamide + QTARKSTGG + 2'-O-dodecanoyl-ADP-ribose (dodecanoylated histone H3 peptide, about 30% compared to the activity with the acetylated peptide); NAD+ + QTAR(N6-dodecanoyl)KSTGG -> nicotinamide + QTARKSTGG + 2'-O-dodecanoyl-ADP-ribose (dodecanoylated histone H3 peptide, about 60% compared to the activity with the acetylated or hexanoylated peptide); NAD+ + QTAR(N6-dodecanoyl)KSTGG -> nicotinamide + QTARKSTGG + 2'-O-dodecanoyl-ADP-ribose (dodecanoylated histone H3 peptide, about 65% compared to the activity with the acetylated peptide); NAD+ + QTAR(N6-hexanoyl)KSTGG -> nicotinamide + QTARKSTGG + 2'-O-hexanoyl-ADP-ribose (hexanoylated histone H3 peptide); NAD+ + QTAR(N6-hexanoyl)KSTGG -> nicotinamide + QTARKSTGG + 2'-O-hexanoyl-ADP-ribose (hexanoylated histone H3 peptide, about 20% compared to the activity with the acetylated peptide); NAD+ + QTAR(N6-hexanoyl)KSTGG -> nicotinamide + QTARKSTGG + 2'-O-hexanoyl-ADP-ribose (hexanoylated histone H3 peptide, about 40% compared to the activity with the acetylated peptide); NAD+ + QTAR(N6-myristoyl)KSTGG -> nicotinamide + QTARKSTGG + 2'-O-myristoyl-ADP-ribose (myristoylated histone H3 peptide, about 45% compared to the activity with the acetylated or hexanoylated peptide); NAD+ + QTAR(N6-octanoyl)KSTGG -> nicotinamide + QTARKSTGG + 2'-O-octanoyl-ADP-ribose (octanoylated histone H3 peptide); NAD+ + QTAR(N6-octanoyl)KSTGG -> nicotinamide + QTARKSTGG + 2'-O-octanoyl-ADP-ribose (octanoylated histone H3 peptide, about 35% compared to the activity with the acetylated peptide); NAD+ + QTAR(N6-octanoyl)KSTGG -> nicotinamide + QTARKSTGG + 2'-O-octanoyl-ADP-ribose (octanoylated histone H3 peptide, about 55% compared to the activity with the acetylated peptide); NAD+ + QTAR(N6-palmitoyl)KSTGG -> nicotinamide + QTARKSTGG + 2'-O-palmitoyl-ADP-ribose (myristoylated histone H3 peptide, about 30% compared to the activity with the acetylated or hexanoylated peptide)
Substrates and products: NAD+ + QTAR(N6-propionyl)KSTGG -> nicotinamide + QTARKSTGG + 2'-O-propionyl-ADP-ribose (propionylated histone H3 peptide, about 10% compared to the activity with the acetylated peptide); NAD+ + QTAR(N6-propionyl)KSTGG -> nicotinamide + QTARKSTGG + 2'-O-propionyl-ADP-ribose (propionylated histone H3 peptide, about 40% compared to the activity with the acetylated peptide); NAD+ + QTAR(N6-propionyl)KSTGG -> nicotinamide + QTARKSTGG + 2'-O-propionyl-ADP-ribose (propionylated histone H3 peptide, about 60% compared to the activity with the acetylated or hexanoylated peptide); NAD+ + QTAR(N6-succinyl)KSTGG -> nicotinamide + QTARKSTGG + 2'-O-succinyl-ADP-ribose (succinylated histone H3 peptide, about 10% compared to the activity with the acetylated peptide)
Names used: SIRT1; SIRT2; SIRT3